MNXR194463: reaction in the MetaNetX namespace

Reaction: reduced [NADPH--hemoprotein reductase] (MNXM1090405) + (-)-deoxypodophyllotoxin (MNXM11338) + O2 (MNXM735438) = oxidized [NADPH--hemoprotein reductase] (MNXM1090406) + formaldehyde (MNXM1364673) + (-)-4'-desmethyl-deoxypodophyllotoxin (MNXM37012) + H2O (WATER)
Not balanced or not checked.
Compounds:
- reduced [NADPH--hemoprotein reductase] (MNXM1090405; rheaG:11964)
- (-)-deoxypodophyllotoxin (MNXM11338; chebi:4429), C22H22O7, charge 0, SMILES COC1=CC([C@@H]2C3=CC4=C(C=C3C[C@H]3COC(=O)[C@@H]32)OCO4)=CC(OC)=C1OC
- O2 (MNXM735438; chebi:15379), O2, charge 0, SMILES O=O
- oxidized [NADPH--hemoprotein reductase] (MNXM1090406; rheaG:11965)
- formaldehyde (MNXM1364673; chebi:16842), CH2O, charge 0, SMILES [H]C([H])=O
- (-)-4'-desmethyl-deoxypodophyllotoxin (MNXM37012; chebi:1729), C21H20O7, charge 0, SMILES COC1=CC([C@@H]2C3=CC4=C(C=C3C[C@H]3COC(=O)[C@@H]32)OCO4)=CC(OC)=C1O
- H2O (WATER; mnx:WATER), H2O, charge 0, SMILES [H]O[H]

The same reaction in each source database:
- Rhea 65572: (-)-deoxypodophyllotoxin + reduced [NADPH--hemoprotein reductase] + O2 = (-)-4'-desmethyl-deoxypodophyllotoxin + formaldehyde + oxidized [NADPH--hemoprotein reductase] + H2O + H(+)
